IolR regulon
Mesorhizobium loti MAFF303099, RegPrecise 3

Biological process: Inositol utilization
Regulator family: LacI
Regulator locus tag: mlr1005
Regulog: IolR - Rhizobiales
Regulator type: Transcription factor
Regulation mode: repressor
Size: 8 genes in 2 operons
Method: comparative genomics reconstruction; positions are relative to the first gene's start codon

Regulated operons:
Operon iolK-iolL-iolM-hyi-iolG-msl0999
  Sites: GTTTGCACCCGGTAGCAAAC at -88 (score 6.5); TTTTGCACCCGGTAGCATTC at -66 (score 6)
  iolK (mll1004): Sugar ABC transporter, substrate-binding protein
  iolL (mll1003): Sugar ABC transporter, inner membrane protein
  iolM (mll1002): Sugar ABC transporter, ATP-binding protein
  hyi (mll1001): Putative hydroxypyruvate isomerase
  iolG (mll1000): Probable myo-inositol 2-dehydrogenase EC=1.1.1.18
  msl0999: hypothetical protein
Operon iolR-iolE
  Sites: GAATGCTACCGGGTGCAAAA at -132 (score 6); GTTTGCTACCGGGTGCAAAC at -110 (score 6.5)
  iolR (mlr1005): Transcriptional regulator of inositol utilization, LacI family
  iolE (mlr1006): myo-inositol catabolism protein
